Relations between molecules in a Homo sapiens pathway from PANTHER (part 3 of 3).
Pathway Commons derived these pairs by rule from the database's reactions. Any PMIDs belong to those reactions, and may not test the pair.

- Found in complexes with one another: COL11A1, ITGA1, LAMC3.
- Found in complexes with one another: COL11A2, ITGA10, LAMC3.
- Found in complexes with one another: COL12A1, ITGA11, LAMC3.
- Found in complexes with one another: COL13A1, ITGA2, LAMC3.
- Found in complexes with one another: COL14A1, ITGA2B, LAMC3.
- Found in complexes with one another: COL15A1, ITGA3, LAMC3.
- Found in complexes with one another: COL16A1, ITGA4, LAMC3.
- Found in complexes with one another: COL17A1, ITGA5, LAMC3.
- Found in complexes with one another: COL1A1, ITGA6, LAMC3.
- Found in complexes with one another: COL27A1, ITGA9, LAMC3.
- Found in complexes with one another: COL2A1, ITGAD, LAMC3.
- Found in complexes with one another: COL3A1, ITGAE, LAMC3.
- Found in complexes with one another: COL4A1, ITGAL, LAMC3.
- Found in complexes with one another: COL4A2, ITGAM, LAMC3.
- Found in complexes with one another: COL4A3, ITGAV, LAMC3.
- Found in complexes with one another: COL4A4, ITGAX, LAMC3.
- Found in complexes with one another: COL4A5, ITGA10, LAMC3.
- Found in complexes with one another: COL4A6, ITGA2B, LAMC3.
- Found in complexes with one another: COL5A1, ITGA3, LAMC3.
- Found in complexes with one another: COL5A2, ITGA4, LAMC3.
- Found in complexes with one another: COL5A3, ITGA5, LAMC3.
- Found in complexes with one another: COL6A1, ITGA6, LAMC3.
- Found in complexes with one another: COL6A2, ITGA7, LAMC3.
- Found in complexes with one another: COL6A3, ITGA7, LAMC3.
- Found in complexes with one another: COL8A1, ITGA7, LAMC3.
- Found in complexes with one another: COL8A2, ITGA7, LAMC3.
- Found in complexes with one another: COL9A1, ITGA7, LAMC3.
- Found in complexes with one another: COL9A2, ITGA7, LAMC3.
- Found in complexes with one another: COL9A3, ITGA7, LAMC3.
- Found in complexes with one another: COL10A1, DMBT1, NTN4.
- Found in complexes with one another: COL11A1, ITGA1, NTN4.
- Found in complexes with one another: COL11A2, ITGA10, NTN4.
- Found in complexes with one another: COL12A1, ITGA11, NTN4.
- Found in complexes with one another: COL13A1, ITGA2, NTN4.
- Found in complexes with one another: COL14A1, ITGA2B, NTN4.
- Found in complexes with one another: COL15A1, ITGA3, NTN4.
- Found in complexes with one another: COL16A1, ITGA4, NTN4.
- Found in complexes with one another: COL17A1, ITGA5, NTN4.
- Found in complexes with one another: COL1A1, ITGA6, NTN4.
- Found in complexes with one another: COL1A2, ITGA7, NTN4.
- Found in complexes with one another: COL2A1, ITGAD, NTN4.
- Found in complexes with one another: COL3A1, ITGAE, NTN4.
- Found in complexes with one another: COL4A1, ITGAL, NTN4.
- Found in complexes with one another: COL4A2, ITGAM, NTN4.
- Found in complexes with one another: COL4A3, ITGAV, NTN4.
- Found in complexes with one another: COL4A4, ITGAX, NTN4.
- Found in complexes with one another: COL4A5, ITGA11, NTN4.
- Found in complexes with one another: COL4A6, ITGA3, NTN4.
- Found in complexes with one another: COL5A1, ITGA4, NTN4.
- Found in complexes with one another: COL5A2, ITGA5, NTN4.
- Found in complexes with one another: COL5A3, ITGA6, NTN4.
- Found in complexes with one another: COL6A1, ITGA7, NTN4.
- Found in complexes with one another: COL6A2, ITGA9, NTN4.
- Found in complexes with one another: COL6A3, ITGA9, NTN4.
- Found in complexes with one another: COL8A1, ITGA9, NTN4.
- Found in complexes with one another: COL8A2, ITGA9, NTN4.
- Found in complexes with one another: COL9A1, ITGA9, NTN4.
- Found in complexes with one another: COL9A2, ITGA9, NTN4.
- Found in complexes with one another: COL9A3, ITGA9, NTN4.
- Found in complexes with one another: COL11A2, DMBT1.
- Found in complexes with one another: COL12A1, DMBT1.
- Found in complexes with one another: COL13A1, DMBT1.
- Found in complexes with one another: COL15A1, DMBT1.
- Found in complexes with one another: COL16A1, DMBT1.
- Found in complexes with one another: COL4A1, DMBT1.
- Found in complexes with one another: COL4A2, DMBT1.
- Found in complexes with one another: COL4A3, DMBT1.
- Found in complexes with one another: COL12A1, ITGA1.
- Found in complexes with one another: COL13A1, ITGA1.
- Found in complexes with one another: COL14A1, ITGA1.
- Found in complexes with one another: COL15A1, ITGA1.
- Found in complexes with one another: COL16A1, ITGA1.
- Found in complexes with one another: COL17A1, ITGA1.
- Found in complexes with one another: COL1A1, ITGA1.
- Found in complexes with one another: COL1A2, ITGA1.
- Found in complexes with one another: COL3A1, ITGA1.
- Found in complexes with one another: COL4A1, ITGA1.
- Found in complexes with one another: COL4A2, ITGA1.
- Found in complexes with one another: COL4A3, ITGA1.
- Found in complexes with one another: COL4A4, ITGA1.
- Found in complexes with one another: COL10A1, ITGA10.
- Found in complexes with one another: COL11A1, ITGA10.
- Found in complexes with one another: COL13A1, ITGA10.
- Found in complexes with one another: COL14A1, ITGA10.
- Found in complexes with one another: COL15A1, ITGA10.
- Found in complexes with one another: COL16A1, ITGA10.
- Found in complexes with one another: COL17A1, ITGA10.
- Found in complexes with one another: COL1A1, ITGA10.
- Found in complexes with one another: COL1A2, ITGA10.
- Found in complexes with one another: COL2A1, ITGA10.
- Found in complexes with one another: COL3A1, ITGA10.
- Found in complexes with one another: COL4A1, ITGA10.
- Found in complexes with one another: COL4A2, ITGA10.
- Found in complexes with one another: COL4A3, ITGA10.
- Found in complexes with one another: COL4A4, ITGA10.
- Found in complexes with one another: COL11A1, ITGA11.
- Found in complexes with one another: COL11A2, ITGA11.
- Found in complexes with one another: COL14A1, ITGA11.
- Found in complexes with one another: COL15A1, ITGA11.
- Found in complexes with one another: COL16A1, ITGA11.
- Found in complexes with one another: COL17A1, ITGA11.
- Found in complexes with one another: COL1A1, ITGA11 [PMID 10464311].
- Found in complexes with one another: COL1A2, ITGA11.
- Found in complexes with one another: COL27A1, ITGA11.
- Found in complexes with one another: COL2A1, ITGA11.
- Found in complexes with one another: COL3A1, ITGA11.
- Found in complexes with one another: COL4A1, ITGA11.
- Found in complexes with one another: COL4A2, ITGA11.
- Found in complexes with one another: COL4A3, ITGA11.
- Found in complexes with one another: COL4A4, ITGA11.
- Found in complexes with one another: COL10A1, ITGA2.
- Found in complexes with one another: COL11A2, ITGA2.
- Found in complexes with one another: COL12A1, ITGA2.
- Found in complexes with one another: COL16A1, ITGA2.
- Found in complexes with one another: COL17A1, ITGA2.
- Found in complexes with one another: COL1A1, ITGA2.
- Found in complexes with one another: COL1A2, ITGA2.
- Found in complexes with one another: COL27A1, ITGA2.
- Found in complexes with one another: COL2A1, ITGA2.
- Found in complexes with one another: COL3A1, ITGA2.
- Found in complexes with one another: COL4A1, ITGA2.
- Found in complexes with one another: COL4A2, ITGA2.
- Found in complexes with one another: COL4A3, ITGA2.
- Found in complexes with one another: COL4A4, ITGA2.
- Found in complexes with one another: COL4A5, ITGA2.
- Found in complexes with one another: COL11A1, ITGA2B.
- Found in complexes with one another: COL17A1, ITGA2B.
- Found in complexes with one another: COL1A1, ITGA2B.
- Found in complexes with one another: COL1A2, ITGA2B.
- Found in complexes with one another: COL27A1, ITGA2B.
- Found in complexes with one another: COL2A1, ITGA2B.
- Found in complexes with one another: COL3A1, ITGA2B.
- Found in complexes with one another: COL4A1, ITGA2B.
- Found in complexes with one another: COL4A2, ITGA2B.
- Found in complexes with one another: COL4A3, ITGA2B.
- Found in complexes with one another: COL4A4, ITGA2B.
- Found in complexes with one another: COL4A5, ITGA2B.
- Found in complexes with one another: COL12A1, ITGA3.
- Found in complexes with one another: COL17A1, ITGA3.
- Found in complexes with one another: COL1A1, ITGA3.
- Found in complexes with one another: COL20A1, ITGA3.
- Found in complexes with one another: COL27A1, ITGA3.
- Found in complexes with one another: COL2A1, ITGA3.
- Found in complexes with one another: COL3A1, ITGA3.
- Found in complexes with one another: COL4A1, ITGA3.
- Found in complexes with one another: COL4A2, ITGA3.
- Found in complexes with one another: COL4A3, ITGA3.
- Found in complexes with one another: COL4A4, ITGA3.
- Found in complexes with one another: COL4A5, ITGA3.
- Found in complexes with one another: COL13A1, ITGA4.
- Found in complexes with one another: COL1A1, ITGA4.
- Found in complexes with one another: COL27A1, ITGA4.
- Found in complexes with one another: COL2A1, ITGA4.
- Found in complexes with one another: COL3A1, ITGA4.
- Found in complexes with one another: COL4A1, ITGA4.
- Found in complexes with one another: COL4A2, ITGA4.
- Found in complexes with one another: COL4A3, ITGA4.
- Found in complexes with one another: COL4A4, ITGA4.
- Found in complexes with one another: COL4A5, ITGA4.
- Found in complexes with one another: COL4A6, ITGA4.
- Found in complexes with one another: COL12A1, ITGA5.
- Found in complexes with one another: COL1A2, ITGA5.
- Found in complexes with one another: COL27A1, ITGA5.
- Found in complexes with one another: COL2A1, ITGA5.
- Found in complexes with one another: COL3A1, ITGA5.
- Found in complexes with one another: COL4A1, ITGA5.
- Found in complexes with one another: COL4A2, ITGA5.
- Found in complexes with one another: COL4A3, ITGA5.
- Found in complexes with one another: COL4A4, ITGA5.
- Found in complexes with one another: COL4A5, ITGA5.
- Found in complexes with one another: COL4A6, ITGA5.
- Found in complexes with one another: COL5A1, ITGA5.
- Found in complexes with one another: COL11A1, ITGA6.
- Found in complexes with one another: COL13A1, ITGA6.
- Found in complexes with one another: COL14A1, ITGA6.
- Found in complexes with one another: COL27A1, ITGA6.
- Found in complexes with one another: COL2A1, ITGA6.
- Found in complexes with one another: COL3A1, ITGA6.
- Found in complexes with one another: COL4A1, ITGA6.
- Found in complexes with one another: COL4A2, ITGA6.
- Found in complexes with one another: COL4A3, ITGA6.
- Found in complexes with one another: COL4A4, ITGA6.
- Found in complexes with one another: COL4A5, ITGA6.
- Found in complexes with one another: COL4A6, ITGA6.
- Found in complexes with one another: COL5A1, ITGA6.
- Found in complexes with one another: COL5A2, ITGA6.
- Found in complexes with one another: COL11A1, ITGA7.
- Found in complexes with one another: COL11A2, ITGA7.
- Found in complexes with one another: COL13A1, ITGA7.
- Found in complexes with one another: COL15A1, ITGA7.
- Found in complexes with one another: COL16A1, ITGA7.
- Found in complexes with one another: COL2A1, ITGA7.
- Found in complexes with one another: COL3A1, ITGA7.
- Found in complexes with one another: COL4A1, ITGA7.
- Found in complexes with one another: COL4A2, ITGA7.
- Found in complexes with one another: COL4A3, ITGA7.
- Found in complexes with one another: COL4A4, ITGA7.
- Found in complexes with one another: COL4A5, ITGA7.
- Found in complexes with one another: COL4A6, ITGA7.
- Found in complexes with one another: COL5A1, ITGA7.
- Found in complexes with one another: COL5A2, ITGA7.
- Found in complexes with one another: COL5A3, ITGA7.
- Found in complexes with one another: COL11A2, ITGA9.
- Found in complexes with one another: COL12A1, ITGA9.
- Found in complexes with one another: COL14A1, ITGA9.
- Found in complexes with one another: COL15A1, ITGA9.
- Found in complexes with one another: COL16A1, ITGA9.
- Found in complexes with one another: COL3A1, ITGA9.
- Found in complexes with one another: COL4A1, ITGA9.
- Found in complexes with one another: COL4A2, ITGA9.
- Found in complexes with one another: COL4A3, ITGA9.
- Found in complexes with one another: COL4A4, ITGA9.
- Found in complexes with one another: COL4A5, ITGA9.
- Found in complexes with one another: COL4A6, ITGA9.
- Found in complexes with one another: COL5A1, ITGA9.
- Found in complexes with one another: COL5A2, ITGA9.
- Found in complexes with one another: COL5A3, ITGA9.
- Found in complexes with one another: COL6A1, ITGA9.
- Found in complexes with one another: COL10A1, ITGAD.
- Found in complexes with one another: COL11A1, ITGAD.
- Found in complexes with one another: COL11A2, ITGAD.
- Found in complexes with one another: COL12A1, ITGAD.
- Found in complexes with one another: COL13A1, ITGAD.
- Found in complexes with one another: COL14A1, ITGAD.
- Found in complexes with one another: COL16A1, ITGAD.
- Found in complexes with one another: COL17A1, ITGAD.
- Found in complexes with one another: COL20A1, ITGAD.
- Found in complexes with one another: COL4A1, ITGAD.
- Found in complexes with one another: COL4A2, ITGAD.
- Found in complexes with one another: COL4A3, ITGAD.
- Found in complexes with one another: COL4A4, ITGAD.
- Found in complexes with one another: COL4A5, ITGAD.
- Found in complexes with one another: COL4A6, ITGAD.
- Found in complexes with one another: COL5A1, ITGAD.
- Found in complexes with one another: COL5A2, ITGAD.
- Found in complexes with one another: COL5A3, ITGAD.
- Found in complexes with one another: COL6A1, ITGAD.
- Found in complexes with one another: COL6A2, ITGAD.
- Found in complexes with one another: COL6A3, ITGAD.
- Found in complexes with one another: COL8A1, ITGAD.
- Found in complexes with one another: COL8A2, ITGAD.
- Found in complexes with one another: COL9A1, ITGAD.
- Found in complexes with one another: COL9A2, ITGAD.
- Found in complexes with one another: COL9A3, ITGAD.
- Found in complexes with one another: COL10A1, ITGAE.
- Found in complexes with one another: COL11A1, ITGAE.
- Found in complexes with one another: COL11A2, ITGAE.
- Found in complexes with one another: COL12A1, ITGAE.
- Found in complexes with one another: COL13A1, ITGAE.
- Found in complexes with one another: COL14A1, ITGAE.
- Found in complexes with one another: COL15A1, ITGAE.
- Found in complexes with one another: COL16A1, ITGAE.
- Found in complexes with one another: COL17A1, ITGAE.
- Found in complexes with one another: COL20A1, ITGAE.
- Found in complexes with one another: COL27A1, ITGAE.
- Found in complexes with one another: COL4A2, ITGAE.
- Found in complexes with one another: COL4A3, ITGAE.
- Found in complexes with one another: COL4A4, ITGAE.
- Found in complexes with one another: COL4A5, ITGAE.
- Found in complexes with one another: COL4A6, ITGAE.
- Found in complexes with one another: COL5A1, ITGAE.
- Found in complexes with one another: COL5A2, ITGAE.
- Found in complexes with one another: COL5A3, ITGAE.
- Found in complexes with one another: COL6A1, ITGAE.
- Found in complexes with one another: COL6A2, ITGAE.
- Found in complexes with one another: COL6A3, ITGAE.
- Found in complexes with one another: COL8A1, ITGAE.
- Found in complexes with one another: COL8A2, ITGAE.
- Found in complexes with one another: COL9A1, ITGAE.
- Found in complexes with one another: COL9A2, ITGAE.
- Found in complexes with one another: COL9A3, ITGAE.
- Found in complexes with one another: COL10A1, ITGAL.
- Found in complexes with one another: COL11A1, ITGAL.
- Found in complexes with one another: COL11A2, ITGAL.
- Found in complexes with one another: COL12A1, ITGAL.
- Found in complexes with one another: COL13A1, ITGAL.
- Found in complexes with one another: COL14A1, ITGAL.
- Found in complexes with one another: COL15A1, ITGAL.
- Found in complexes with one another: COL16A1, ITGAL.
- Found in complexes with one another: COL17A1, ITGAL.
- Found in complexes with one another: COL1A1, ITGAL.
- Found in complexes with one another: COL20A1, ITGAL.
- Found in complexes with one another: COL27A1, ITGAL.
- Found in complexes with one another: COL2A1, ITGAL.
- Found in complexes with one another: COL4A3, ITGAL.
- Found in complexes with one another: COL4A4, ITGAL.
- Found in complexes with one another: COL4A5, ITGAL.
- Found in complexes with one another: COL4A6, ITGAL.
- Found in complexes with one another: COL5A1, ITGAL.
- Found in complexes with one another: COL5A2, ITGAL.
- Found in complexes with one another: COL5A3, ITGAL.
- Found in complexes with one another: COL6A1, ITGAL.
- Found in complexes with one another: COL6A2, ITGAL.
- Found in complexes with one another: COL6A3, ITGAL.
- Found in complexes with one another: COL8A1, ITGAL.
- Found in complexes with one another: COL8A2, ITGAL.
- Found in complexes with one another: COL9A1, ITGAL.
- Found in complexes with one another: COL9A2, ITGAL.
- Found in complexes with one another: COL9A3, ITGAL.
- Found in complexes with one another: COL10A1, ITGAM.
- Found in complexes with one another: COL11A1, ITGAM.
- Found in complexes with one another: COL11A2, ITGAM.
- Found in complexes with one another: COL12A1, ITGAM.
- Found in complexes with one another: COL13A1, ITGAM.
- Found in complexes with one another: COL14A1, ITGAM.
- Found in complexes with one another: COL15A1, ITGAM.
- Found in complexes with one another: COL16A1, ITGAM.
- Found in complexes with one another: COL17A1, ITGAM.
- Found in complexes with one another: COL1A1, ITGAM.
- Found in complexes with one another: COL1A2, ITGAM.
- Found in complexes with one another: COL20A1, ITGAM.
- Found in complexes with one another: COL27A1, ITGAM.
- Found in complexes with one another: COL2A1, ITGAM.
- Found in complexes with one another: COL3A1, ITGAM.
- Found in complexes with one another: COL4A4, ITGAM.
- Found in complexes with one another: COL4A5, ITGAM.
- Found in complexes with one another: COL4A6, ITGAM.
- Found in complexes with one another: COL5A1, ITGAM.
- Found in complexes with one another: COL5A2, ITGAM.
- Found in complexes with one another: COL5A3, ITGAM.
- Found in complexes with one another: COL6A1, ITGAM.
- Found in complexes with one another: COL6A2, ITGAM.
- Found in complexes with one another: COL6A3, ITGAM.
- Found in complexes with one another: COL8A1, ITGAM.
- Found in complexes with one another: COL8A2, ITGAM.
- Found in complexes with one another: COL9A1, ITGAM.
- Found in complexes with one another: COL9A2, ITGAM.
- Found in complexes with one another: COL9A3, ITGAM.
- Found in complexes with one another: COL10A1, ITGAV.
- Found in complexes with one another: COL11A1, ITGAV.
- Found in complexes with one another: COL11A2, ITGAV.
- Found in complexes with one another: COL12A1, ITGAV.
- Found in complexes with one another: COL13A1, ITGAV.
- Found in complexes with one another: COL14A1, ITGAV.
- Found in complexes with one another: COL15A1, ITGAV.
- Found in complexes with one another: COL16A1, ITGAV.
- Found in complexes with one another: COL17A1, ITGAV.
- Found in complexes with one another: COL1A1, ITGAV.
- Found in complexes with one another: COL1A2, ITGAV.
- Found in complexes with one another: COL20A1, ITGAV.
- Found in complexes with one another: COL27A1, ITGAV.
- Found in complexes with one another: COL2A1, ITGAV.
- Found in complexes with one another: COL3A1, ITGAV.
- Found in complexes with one another: COL4A1, ITGAV.
- Found in complexes with one another: COL4A5, ITGAV.
- Found in complexes with one another: COL4A6, ITGAV.
- Found in complexes with one another: COL5A1, ITGAV.
- Found in complexes with one another: COL5A2, ITGAV.
- Found in complexes with one another: COL5A3, ITGAV.
- Found in complexes with one another: COL6A1, ITGAV.
- Found in complexes with one another: COL6A2, ITGAV.
- Found in complexes with one another: COL6A3, ITGAV.
- Found in complexes with one another: COL8A1, ITGAV.
- Found in complexes with one another: COL8A2, ITGAV.
- Found in complexes with one another: COL9A1, ITGAV.
- Found in complexes with one another: COL9A2, ITGAV.
- Found in complexes with one another: COL9A3, ITGAV.
- Found in complexes with one another: COL10A1, ITGAX.
- Found in complexes with one another: COL11A1, ITGAX.
- Found in complexes with one another: COL11A2, ITGAX.
- Found in complexes with one another: COL12A1, ITGAX.
- Found in complexes with one another: COL13A1, ITGAX.
- Found in complexes with one another: COL14A1, ITGAX.
- Found in complexes with one another: COL15A1, ITGAX.
- Found in complexes with one another: COL16A1, ITGAX.
- Found in complexes with one another: COL17A1, ITGAX.
- Found in complexes with one another: COL1A1, ITGAX.
- Found in complexes with one another: COL1A2, ITGAX.
- Found in complexes with one another: COL20A1, ITGAX.
- Found in complexes with one another: COL27A1, ITGAX.
- Found in complexes with one another: COL2A1, ITGAX.
- Found in complexes with one another: COL3A1, ITGAX.
- Found in complexes with one another: COL4A1, ITGAX.
- Found in complexes with one another: COL4A2, ITGAX.
- Found in complexes with one another: COL4A6, ITGAX.
- Found in complexes with one another: COL5A1, ITGAX.
- Found in complexes with one another: COL5A2, ITGAX.
- Found in complexes with one another: COL5A3, ITGAX.
- Found in complexes with one another: COL6A1, ITGAX.
- Found in complexes with one another: COL6A2, ITGAX.
- Found in complexes with one another: COL6A3, ITGAX.
- Found in complexes with one another: COL8A1, ITGAX.
- Found in complexes with one another: COL8A2, ITGAX.
- Found in complexes with one another: COL9A1, ITGAX.
- Found in complexes with one another: COL9A2, ITGAX.
- Found in complexes with one another: COL9A3, ITGAX.
- Found in complexes with one another: BCAR1, CRK, DOCK1, ELMO1 [PMID 11071869, 11114738, 11146654, 12134158, 16025104, 17038317].
- Found in complexes with one another: BCAR1, CRKL, DOCK1, ELMO2 [PMID 11114738].
- Found in complexes with one another: BCAR1, CRK, RAPGEF1 [PMID 9546424, 9564038, 11114738].
- Found in complexes with one another: CRK, ELMO2.
- Found in complexes with one another: CRKL, ELMO1.
- Found in complexes with one another: CRKL, RAPGEF1 [PMID 9546424, 11114738, 11804588].
- Found in complexes with one another: SHC1, SOS1 [PMID 11377828, 16621671].
- Found in complexes with one another: SHC1, SOS2 [PMID 11377828, 16621671].


Pathway: Integrin signalling pathway